MNXR110462: reaction in the MetaNetX namespace

Reaction: Dihydrokalafungin (MNXM3977) + H2O (WATER) = 5-Deoxodihydrokalafungin (MNXM730788) + O2 (MNXM735438)
Mass and charge balanced.
Compounds:
- Dihydrokalafungin (MNXM3977; chebi:31491), C16H14O6, charge 0, SMILES C[C@H]1O[C@H](CC(=O)O)CC2=C1C(=O)C1=C(C=CC=C1O)C2=O
- H2O (WATER; mnx:WATER), H2O, charge 0, SMILES [H]O[H]
- 5-Deoxodihydrokalafungin (MNXM730788; chebi:31131), C16H16O5, charge 0, SMILES C[C@H]1O[C@H](CC(=O)O)CC2=C1C(=O)C1=C(C=CC=C1O)C2
- O2 (MNXM735438; chebi:15379), O2, charge 0, SMILES O=O

The same reaction in each source database:
- KEGG R06696: 6-Deoxydihydrokalafungin + Oxygen <=> Dihydrokalafungin + H2O
